Phosphomevalonate kinase (ERG8, YMR220W, UniProt P24521)

Organism: Saccharomyces cerevisiae S288C
EC: 2.7.4.2
Location: Cytoplasm
General function: Involved in ATP binding
Specific function: ATP + (R)-5-phosphomevalonate = ADP + (R)-5- diphosphomevalonate

Reactions:
Adenosine triphosphate + Mevalonic acid-5P => ADP + 5-Diphosphomevalonic acid
Adenosine triphosphate + Mevalonic acid-5P => 5-Diphosphomevalonic acid + ADP

Pathways:
Cholesterol biosynthesis and metabolism CE(10:0) (PW002545); Cholesterol biosynthesis and metabolism CE(12:0) (PW002548); Cholesterol biosynthesis and metabolism CE(14:0) (PW002544); Cholesterol biosynthesis and metabolism CE(18:0) (PW002551); Terpenoid backbone biosynthesis (PW002485); Terpenoid backbone biosynthesis (ec00900)

Metabolites:
Adenosine triphosphate; Mevalonic acid-5P; 5-Diphosphomevalonic acid; ADP

Gene Ontology:
Function: transferase activity, transferring phosphorus-containing groups; binding; nucleoside binding; purine nucleoside binding; adenyl nucleotide binding; adenyl ribonucleotide binding; ATP binding; kinase activity; catalytic activity; transferase activity
Process: metabolic process; cellular metabolic process; phosphorus metabolic process; phosphate metabolic process; phosphorylation

References:
PMID 1846667, PMID 9169872, PMID 14562106